Pathway: Secondary metabolite biosynthesis
Organism: Aspergillus desertorum (Emericella desertorum)

Class: Secondary metabolite biosynthesis

Member: O-methyltransferase desB, gene desB, UniProt A0A0N9HN32, EC 2.1.1.-
  Cofactors: S-adenosyl-L-methionine
  Function: Non-reducing polyketide synthase; part of the gene cluster that mediates the biosynthesis of the bicoumarin desertorin (PubMed:26389790). The non-reducing polyketide synthase desS first catalyzes the formation of the pentaketidic 4,7-dihydroxy-5-methylcoumarin from acetyl coenzyme A and 4 malonyl coenzyme A molecules (PubMed:26389790). Further O-methylation by desB leads to the formation of 7-demethylsiderin (PubMed:26389790). Then, an oxidative phenol coupling catalyzed by the cytochrome P450 monooxygenase desC forms the 6,8'-dimer M-desertorin A via dimerization the monomeric precursor, 7-demethylsiderin (PubMed:26389790). M-desertorin A is further converted to M-desertorin C (PubMed:26389790).
  Evidence for the pathway: curator inference (PMID:26389790)
Member: Bicoumarin synthase desC, gene desC, UniProt A0A0N9HKQ7, EC 1.14.-.-
  2 7-demethylsiderin + NADPH + O2 => desertorin A + NADP(+) + 2 H2O [RHEA:62804] PMID:26389790
  Cofactors: heme
  Location: Membrane; Single-pass membrane protein
  Function: Non-reducing polyketide synthase; part of the gene cluster that mediates the biosynthesis of the bicoumarin desertorin (PubMed:26389790). The non-reducing polyketide synthase desS first catalyzes the formation of the pentaketidic 4,7-dihydroxy-5-methylcoumarin from acetyl coenzyme A and 4 malonyl coenzyme A molecules (PubMed:26389790). Further O-methylation by desB leads to the formation of 7-demethylsiderin (PubMed:26389790). Then, an oxidative phenol coupling catalyzed by the cytochrome P450 monooxygenase desC forms the 6,8'-dimer M-desertorin A via dimerization the monomeric precursor, 7-demethylsiderin (PubMed:26389790). M-desertorin A is further converted to M-desertorin C (PubMed:26389790).
  Evidence for the pathway: experimental (PMID:26389790)
Member: Desertorin synthase, gene desS, UniProt A0A0N9HNS9, EC 2.3.1.-
  Cofactors: pantetheine 4'-phosphate
  Function: Non-reducing polyketide synthase; part of the gene cluster that mediates the biosynthesis of the bicoumarin desertorin (PubMed:26389790). The non-reducing polyketide synthase desS first catalyzes the formation of the pentaketidic 4,7-dihydroxy-5-methylcoumarin from acetyl coenzyme A and 4 malonyl coenzyme A molecules (PubMed:26389790). Further O-methylation by desB leads to the formation of 7-demethylsiderin (PubMed:26389790). Then, an oxidative phenol coupling catalyzed by the cytochrome P450 monooxygenase desC forms the 6,8'-dimer M-desertorin A via dimerization the monomeric precursor, 7-demethylsiderin (PubMed:26389790). M-desertorin A is further converted to M-desertorin C (PubMed:26389790).
  Evidence for the pathway: experimental (PMID:26389790)
